Relations of Homo sapiens SRSF10 in Comparative Toxicogenomics Database, through Pathway Commons
Gene-to-gene relations here were derived automatically, often by joining two papers through a shared chemical. They need not mean that one gene acts on the other.

SRSF10 has its expression controlled by PIK3CA [PMID 20453058].
SRSF10 has its state changed by OGA.
SRSF10 is affected by 2-methylcholine [PMID 21179406]; 3',5'-cyclic UMP; 4-phenylbutyric acid [PMID 14583596]; Arsenic [PMID 31135185]; CGP 52608 [PMID 28238834]; Copper [PMID 20971185]; FR900359 [PMID 37730182]; Gold [PMID 25523186]; Lactic Acid [PMID 30851411]; N-methyl-4-phenylpyridinium [PMID 24810058]; Resveratrol [PMID 19167446, 23557933]; Selenium [PMID 19244175]; acrolein [PMID 32699268]; all-trans-retinoic acid [PMID 15498508, 33167477]; alpha-pinene [PMID 32699268]; antimycin A [PMID 33512557]; aristolochic acid A [PMID 33212167]; benzo[a]pyrene [PMID 27901495]; benzo[a]pyrene diol epoxide I [PMID 26238291]; bisphenol A [PMID 30903817, 31601247, 34186270]; bisphenol F [PMID 34186270]; cobalt dichloride [PMID 19376846]; coumarin [PMID 35688186]; coumestrol [PMID 19167446]; cyclosporin A [PMID 25562108].
SRSF10 is affected by deguelin [PMID 33512557]; diethylstilbestrol [PMID 36621641]; enzyme inhibitor [PMID 23301498]; fenpyroximate [PMID 33512557]; fulvestrant [PMID 31601247]; graphene oxide [PMID 33219560]; ivermectin [PMID 32959892]; methylparaben [PMID 31745603]; ozone [PMID 32699268]; picoxystrobin [PMID 33512557]; pinosylvin [PMID 23333577]; piroxicam [PMID 21858171]; ribonucleotide; rotenone [PMID 29955902]; tamibarotene [PMID 15498508]; tebufenpyrad [PMID 33512557]; thifluzamide [PMID 33512557]; valproic acid [PMID 21427059, 27188386]; volatile organic compound [PMID 32699268].
SRSF10 is in a complex with RORA.